Hedgehog signaling pathway components in the ovary
Ovarian Follicular Theca Cell Recruitment, Differentiation, and Impact on Fertility: 2017 Update. JoAnne S. Richards, et al. Endocr Rev. 2018 Feb;39(1):1-20. PMC5807095, F3

Schematic of hedgehog signaling pathway components in the ovary. GDF9 made by oocytes induces the expression of the ligands IHH and DHH in granulosa cells. These ligands bind to and activate cell surface receptors PTCH1/2 in theca cells. This activation blocks PTCH inhibition of the target receptor SMO, leading to the activation of the transcription factors GLI1, 2, or 3. These transcription factors regulate the expression of selected genes, including inhibitory feedback molecules (Hhip and Ptch2) and enzymes in the steroidogenic pathway, including Cyp17a1. Adapted from Wijgerde et al. ().

Possible Homo sapiens genes, matched automatically to the figure's text: GDF9, PTCH2, PTCH1, SMO, HHIP, IHH, DHH, GLI1, GLI2, GLI3, ACTA2, CYP17A1, STAR
Possible Mus musculus genes, matched automatically to the figure's text: Gdf9, Ptch2, Ptch1, Smo, Hhip, Ihh, Dhh, Gli1, Gli2, Gli3, Acta2, Cyp17a1, Star
